MNXR183573: bacteriochlorophyllide d C-20 methyltransferase

Reaction: 12-ethyl-8-isobutylbacteriochlorophyllide d + S-adenosyl-L-methionine = 12-ethyl-8-isobutylbacteriochlorophyllide c + S-adenosyl-L-homocysteine + H(+)
Mass and charge balanced.
Compounds:
- 12-ethyl-8-isobutylbacteriochlorophyllide d (MNXM1100397; seedM:cpd31509), C36H40MgN4O4, charge -1, SMILES CCC1=C2C=C3C(CC(C)C)=C(C)C4=CC5=C([C@@H](C)O)C(C)=C6C=C7[C@@H](C)[C@H](CCC(=O)[O-])C8=C9CC(=O)C1=C9N2[Mg](N65)(N78)~N43
- S-adenosyl-L-methionine (MNXM1363767; chebi:59789), C15H23N6O5S, charge 1, SMILES C[S+](CC[C@H]([NH3+])C(=O)[O-])C[C@H]1O[C@@H](N2C=NC3=C2N=CN=C3N)[C@H](O)[C@@H]1O
- 12-ethyl-8-isobutylbacteriochlorophyllide c (MNXM1100737; seedM:cpd34179), C37H42MgN4O4, charge -1, SMILES CCC1=C2C=C3C(CC(C)C)=C(C)C4=CC5=C([C@@H](C)O)C(C)=C6C(C)=C7[C@@H](C)[C@H](CCC(=O)[O-])C8=C9CC(=O)C1=C9N2[Mg](N56)(N78)~N43
- S-adenosyl-L-homocysteine (MNXM1102167; chebi:57856), C14H20N6O5S, charge 0, SMILES NC1=NC=NC2=C1N=CN2[C@@H]1O[C@H](CSCC[C@H]([NH3+])C(=O)[O-])[C@@H](O)[C@H]1O
- H(+) (MNXM1; mnx:PROTON), H, charge 1, SMILES [H+]
EC numbers: 2.1.1.333 (bacteriochlorophyllide d C-20 methyltransferase)

The same reaction in each source database:
- ModelSEED rxn40615: S-Adenosyl-L-methionine + 12-ethyl-8-isobutylbacteriochlorophyllide d = S-Adenosyl-homocysteine + H+ + 12-ethyl-8-isobutylbacteriochlorophyllide c
